Pathway: L-leucine biosynthesis
Organism: Acaryochloris marina (strain MBIC 11017)

Class: Amino-acid biosynthesis

Sub-pathway: L-leucine from 3-methyl-2-oxobutanoate
Step 2 of 4: 3-isopropylmalate dehydratase large subunit, gene leuC (AM1_4505), UniProt B0CG35, EC 4.2.1.33
  (2R,3S)-3-isopropylmalate = (2S)-2-isopropylmalate [RHEA:32287]
  Cofactors: [4Fe-4S] cluster
  Evidence for the pathway: by sequence model
